EC 7.4.2.9: ABC-type dipeptide transporter

Other names: dipeptide ABC transporter; dipeptide transporting ATPase
Class: Translocases (EC 7.-.-.-) > Catalysing the translocation amino acids and peptides (EC 7.4.-.-) > Linked to the hydrolysis of a nucleoside triphosphate (EC 7.4.2.-)
Reaction catalysed:
- a dipeptide(out) + ATP + H2O = a dipeptide(in) + ADP + phosphate + H(+)
Rhea reactions: a dipeptide(out) + ATP + H2O = a dipeptide(in) + ADP + phosphate + H(+) (RHEA:23120)
Comments:
- ATP-binding cassette (ABC) type transporter, characterized by the presence of two similar ATP-binding domains/proteins and two integral membrane domains/proteins.
- A bacterial enzyme that interacts with an extracytoplasmic substrate binding protein and mediates the uptake of di- and tripeptides.
- The enzyme from Pseudomonas aeruginosa can interact with five different substrate binding proteins.

Swiss-Prot proteins (12 in 8 organisms):
- Bacillus subtilis (strain 168): dppD (P26905)
- Caldanaerobacter subterraneus subsp. tengcongensis (strain DSM 15242 / JCM 11007 / NBRC 100824 / MB4) (Thermoanaerobacter tengcongensis): dppD (Q8RDH4)
- Escherichia coli (strain K12): dppD (P0AAG0), dppF (P37313)
- Escherichia coli O157:H7: dppD (P0AAG1)
- Haemophilus influenzae (strain ATCC 51907 / DSM 11121 / KW20 / Rd): dppD (P45095), dppF (P45094)
- Lactococcus lactis subsp. cremoris (strain MG1363): dppD (A2RI77), dppF (A2RI78)
- Pseudomonas aeruginosa (strain UCBPP-PA14): dppD (A0A0H2ZGN6), dppF (A0A0H2ZH52)
- Shigella flexneri: dppD (P0AAG2)
